Relations of Homo sapiens CGRRF1 in Comparative Toxicogenomics Database, through Pathway Commons
Pathway Commons computed the links between genes from records about chemicals. Many just mean that two genes share a chemical or a treatment in the cited papers.

CGRRF1 has its expression controlled by NOG [PMID 27188386].
CGRRF1 has its state changed by AQP7 [PMID 11972053, 32406909]; AQP9 [PMID 11972053, 19341753, 32406909]; AS3MT [PMID 28537708, 32406909]; CTSL [PMID 23968587, 32406909]; GSTO1 [PMID 16930657, 32406909]; PNP [PMID 12928150, 19248796, 32406909]; SLCO1B1 [PMID 16479312, 32406909].
CGRRF1 is affected by Aroclor 1254 [PMID 16934159]; CGP 52608 [PMID 28238834]; Copper [PMID 20971185]; Gold [PMID 25523186]; N(alpha)-methyl-L-tryptophan [PMID 31054353]; aflatoxin B1 [PMID 15890375, 19770486, 23052194, 27153756]; all-trans-retinoic acid [PMID 33167477]; arsenite(3-) [PMID 32406909]; atrazine [PMID 22378314]; cobalt dichloride [PMID 19376846, 24386269]; cyclosporin A [PMID 20106945, 25562108, 27989131]; dorsomorphin [PMID 27188386]; ethyl methanesulfonate [PMID 23649840]; formaldehyde [PMID 23649840]; gefitinib [PMID 16685379]; methyl methanesulfonate [PMID 23649840, 26011545]; phenobarbital [PMID 19159669]; picoxystrobin [PMID 33512557]; sodium arsenite [PMID 28595984, 34032870]; sunitinib [PMID 31533062]; temozolomide [PMID 31758290]; trichostatin A [PMID 26272509, 27188386]; valproic acid [PMID 29154799].
CGRRF1 is in a complex with G3BP1; RORA.